BIOTIN METABOLISM in Cricetulus griseus
Subsystem of iCHOv1, a genome-scale metabolic model of Cricetulus griseus. It holds 12 reactions and 2 genes.

- Biocyt c + H2O → Biotin + L-Lysine in the nucleus. Biotinidase (biotin), nuclear (EC 3.5.1.12), encoded by Btd.
- Biocyt c + H2O → Biotin + L-Lysine in the extracellular space. Biotinidase (biotin), extracellular (EC 3.5.1.12), encoded by Btd.
- Apocarboxlase (no lys residue) + L-Lysine → Apocarboxylase (Lys residue) + H2O + H+ in the cytosol. Apocarboxylase formation, no gene assigned.
- Apocarboxylase (Lys residue) + Biotinyl 5 AMP → AMP + Holocarboxylase (biotin covalent bound to Lys residue of apoC) + H+ in the cytosol. Holocarboxylase synthestase (biotin protein ligase), encoded by Hlcs.
- Holocarboxylase (biotin covalent bound to Lys residue of apoC) + H2O → Apocarboxlase (no lys residue) + Biocyt c in the cytosol. Proteolysis of apoC-Lys-btn, no gene assigned.
- Biocyt c + H2O → Biotin + L-Lysine in the cytosol. Biotinidase (biotin) (EC 3.5.1.12), encoded by Btd.
- ATP + Biotin + H+ → Biotinyl 5 AMP + Diphosphate in the cytosol. Biotin acetyl CoA carboxylase ligase (EC 6.3.4.10, 6.2.1.11, 6.3.4.15, 6.3.4.11, 6.3.4.9), encoded by Hlcs.
- Apocarboxlase (no lys residue) + L-Lysine → Apocarboxylase (Lys residue) + H2O + H+ in the mitochondria. Apocarboxylase formation, mitochondrial, no gene assigned.
- Apocarboxylase (Lys residue) + Biotinyl 5 AMP → AMP + Holocarboxylase (biotin covalent bound to Lys residue of apoC) + H+ in the mitochondria. Holocarboxylase synthestase (biotin protein ligase), mitochondrial, encoded by Hlcs.
- Holocarboxylase (biotin covalent bound to Lys residue of apoC) + H2O → Apocarboxlase (no lys residue) + Biocyt c in the mitochondria. Proteolysis of apoC-Lys-btn, mitochondrial, no gene assigned.
- Biocyt c + H2O → Biotin + L-Lysine in the mitochondria. Biotinidase (biotin), mitochondrial (EC 3.5.1.12), encoded by Btd.
- ATP + Biotin + H+ → Biotinyl 5 AMP + Diphosphate in the mitochondria. Biotin-[acetyl-CoA-carboxylase] ligase, mitochondrial (EC 6.3.4.10, 6.2.1.11, 6.3.4.15, 6.3.4.11, 6.3.4.9), encoded by Hlcs.

Genes: Hlcs, Btd